Automatic matches of the figure's words to Homo sapiens gene names (unchecked): NLRP3, NEK7, IL1B

Caption: Schematic diagram of the canonical NLRP3 inflammasome activation mechanisms. In step 1 (priming), Toll-like receptors are stimulated by PAMPs or DAMPs (such as LPS), upregulating the expression of NLRP3 inflammasome-related components such as inactive NLRP3, NEK7, pro-caspase-1, pro-IL-1β and pro-IL-18 via the NF-κB pathway. Step 2 (activation) is typically triggered by multiple stimuli in the canonical pathway, such as ATP, pore-forming toxins, viral RNA, and particulate matter. A number of molecular/cellular signaling events have been proposed as the key mechanisms of NLRP3 inflammasome activation, including K+ efflux, Ca2+ flux, ROS production, mtDNA, mitochondrial dysfunction, lysosomal rupture and chloride intracellular channel-dependent Cl− efflux. Subsequently, the oligomerization and recruitment of NLRP3, NEK7, ASC and pro-caspase-1 are initiated, leading to the maturation of pro-IL-1β/18 into IL-1β/18 and pyroptosis by the cleavage of gasdermin D.
Paper: The NLRP3 inflammasome and COVID-19: Activation, pathogenesis and therapeutic strategies. Ni Zhao, et al. Cytokine Growth Factor Rev. 2021 Oct;61:2-15. PMC8233448, F1
Pathway figure: NLRP3 inflammasome and COVID-19: Activation, pathogenesis and therapeutic strategies
